A human signalling or metabolic network element (an asterisk marks a variant)

[Definition]
PRNP* -| 26S

[Steps]
1) PRNP* inhibits 26S (PSMA6+PSMA2+PSMA4+PSMA7+PSMA8+PSMA5+PSMA1+PSMA3+PSMB6+PSMB7+PSMB3+PSMB2+PSMB5+PSMB1+PSMB4+PSMC2+PSMC1+PSMC4+PSMC6+PSMC3+PSMC5+PSMD2+PSMD1+PSMD3+PSMD9+PSMD12+PSMD11+PSMD6+PSMD7+PSMD13+PSMD4+PSMD14+PSMD8+ADRM1+SEM1).

[Variants]
5621v1 (PRNP*)  PRNP scrapie conformation

[Genes]
PRNP; prion protein (GeneID 5621)
PSMA6; proteasome 20S subunit alpha 6 (GeneID 5687)
PSMA2; proteasome 20S subunit alpha 2 (GeneID 5683)
PSMA4; proteasome 20S subunit alpha 4 (GeneID 5685)
PSMA7; proteasome 20S subunit alpha 7 (GeneID 5688)
PSMA8; proteasome 20S subunit alpha 8 (GeneID 143471)
PSMA5; proteasome 20S subunit alpha 5 (GeneID 5686)
PSMA1; proteasome 20S subunit alpha 1 (GeneID 5682)
PSMA3; proteasome 20S subunit alpha 3 (GeneID 5684)
PSMB6; proteasome 20S subunit beta 6 (GeneID 5694)
PSMB7; proteasome 20S subunit beta 7 (GeneID 5695)
PSMB3; proteasome 20S subunit beta 3 (GeneID 5691)
PSMB2; proteasome 20S subunit beta 2 (GeneID 5690)
PSMB5; proteasome 20S subunit beta 5 (GeneID 5693)
PSMB1; proteasome 20S subunit beta 1 (GeneID 5689)
PSMB4; proteasome 20S subunit beta 4 (GeneID 5692)
PSMC2; proteasome 26S subunit, ATPase 2 (GeneID 5701)
PSMC1; proteasome 26S subunit, ATPase 1 (GeneID 5700)
PSMC4; proteasome 26S subunit, ATPase 4 (GeneID 5704)
PSMC6; proteasome 26S subunit, ATPase 6 (GeneID 5706)
PSMC3; proteasome 26S subunit, ATPase 3 (GeneID 5702)
PSMC5; proteasome 26S subunit, ATPase 5 (GeneID 5705)
PSMD2; proteasome 26S subunit, non-ATPase 2 (GeneID 5708)
PSMD1; proteasome 26S subunit, non-ATPase 1 (GeneID 5707)
PSMD3; proteasome 26S subunit, non-ATPase 3 (GeneID 5709)
PSMD9; proteasome 26S subunit, non-ATPase 9 (GeneID 5715)
PSMD12; proteasome 26S subunit, non-ATPase 12 (GeneID 5718)
PSMD11; proteasome 26S subunit, non-ATPase 11 (GeneID 5717)
PSMD6; proteasome 26S subunit, non-ATPase 6 (GeneID 9861)
PSMD7; proteasome 26S subunit, non-ATPase 7 (GeneID 5713)
PSMD13; proteasome 26S subunit, non-ATPase 13 (GeneID 5719)
PSMD4; proteasome 26S subunit, non-ATPase 4 (GeneID 5710)
PSMD14; proteasome 26S subunit, non-ATPase 14 (GeneID 10213)
PSMD8; proteasome 26S subunit, non-ATPase 8 (GeneID 5714)
ADRM1; adhesion regulating molecule 1 (GeneID 11047)
SEM1; SEM1 26S proteasome complex subunit (GeneID 7979)

Name of this network: Scrapie conformation PrPSc to 26S proteasome-mediated protein degradation
KEGG network element N01197, Homo sapiens
Type: Variant

[Network maps]
Prion disease (nt06465)
Pathways of neurodegeneration (nt06466)

[Pathways]
Prion disease (hsa05020)

[Diseases]
Prion disease (H00061)

[References]
Kristiansen M et al. Disease-associated prion protein oligomers inhibit the 26S proteasome. Mol Cell 26:175-88 (2007) doi:10.1016/j.molcel.2007.04.001
Andre R and Tabrizi SJ. Misfolded PrP and a novel mechanism of proteasome inhibition. Prion 6:32-6 (2012) doi:10.4161/pri.6.1.18272
Deriziotis P et al. Misfolded PrP impairs the UPS by interaction with the 20S proteasome and inhibition of substrate entry. EMBO J 30:3065-77 (2011) doi:10.1038/emboj.2011.224
Zhu T et al. Regulation of proteasomes in prion disease. Acta Biochim Biophys Sin (Shanghai) 46:531-9 (2014) doi:10.1093/abbs/gmu031
